Text mining of the figure suggests these Homo sapiens genes: HLA-C, MICA, MICB, TPO, SYK, PAK1

Caption: Model of different potential contributing players and their pathways activated in proposed antibody-dependent NK cell-mediated cytotoxicity in the thyroid gland of AITD patients. (1) The depletion of IgG core fucose was associated with TPOAb level and AITD status []. (2) The IgG N-glycan traits associated with AITD were also associated with a subpopulation of NK cells in our current study; for example, the depletion of IgG core fucose is associated positively with NK cells with the patterns of co-receptors CD335− or CD335− CD158b+ CD314+. (3) Previous studies showed that afucosylated antibodies had increased affinity for binding to CD16 (FcγRIIIa), cell receptors of NK cells, and to enhance ADCC [,,,] via (4) protein tyrosine kinase-dependent pathways, through crosstalk with (5) NKG2D receptor (CD314) [,]. (6) Two SNPs, rs3094228 and rs1521, were associated with GD and TPOAb-positivity [,,] and fall in gene regulatory regions of the MIC-A and MIC-B genes and increase their expression in thyroid cells []. These two genes encode heavily glycosylated proteins that are ligands for the NKG2D type II receptor (CD314). (7) The KIR2DL (CD158b) receptor is known to regulate the cytotoxicity of NK cells by unknown pathways, whereas (8) the NCR1 (CD335) receptor can contribute to the increased potency of activated NK cells to mediate cell lysis by unknown pathway [,]. (9) The SNP, rs1521 associated with GD [], is also shown to reduce the expression of HLA-C gene, producing the ligand of CD158b, in thyroid cells [,,,]. (10) All together (the binding of NK cells with target cells through antibodies and their ligands), these lead to the activation of NK cells, which release cytotoxic granules containing perforin and granzymes. This release mediates ADCC of target cells (3), which are thyrocytes in AITD. Also, (11) a positive association between the circulation abundance of Caspase-2 protein and AITD were found in this study that could be associated with the destruction of thyrocytes. (12) A positive correlation of circulating abundance of IL-1α with AITD was also found in the bloodstream that could be a marker of lymphocyte infiltration in the thyroid gland of individuals with AITD, and thus of inflammation [,].
Paper: Dysregulated Antibody, Natural Killer Cell and Immune Mediator Profiles in Autoimmune Thyroid Diseases. Tiphaine C. Martin, et al. Cells. 2020 Mar;9(3):665. PMC7140647, Figure 5
Pathway figure: Different potential contributing players and their pathways activated in proposed antibody-dependent NK cell-mediated cytotoxicity in the thyroid gland of AITD patients
